Prmt1 (MGI:MGI:107846)
GO-CAM causal activity model. Organism: Mus musculus.

Annotated activities:
- Prmt1 has histone methyltransferase activity [direct assay, sequence orthology: GO_REF:0000008, PMID 16682010]
- Prmt1 acts causally upstream of or within peptidyl-arginine omega-N-methylation [sequence orthology: GO_REF:0000008]
- Prmt1 acts causally upstream of or within peptidyl-arginine methylation, to asymmetrical-dimethyl arginine [direct assay, sequence orthology: GO_REF:0000008, PMID 12397599]
- Prmt1 acts causally upstream of or within in utero embryonic development [mutant phenotype: PMID 10848611]
- Prmt1 has protein methyltransferase activity [mutant phenotype, sequence orthology: GO_REF:0000008, PMID 10848611]
- Prmt1 has protein-arginine N-methyltransferase activity [direct assay, sequence orthology: PMID 18495660, PMID 21652632]
- Prmt1 has protein-arginine omega-N asymmetric methyltransferase activity [direct assay, sequence orthology: GO_REF:0000008, PMID 12397599]
- Prmt1 has protein-arginine omega-N monomethyltransferase activity [sequence orthology: GO_REF:0000008]
Other statements:
- Prmt1 (located in nucleus) [sequence orthology: GO_REF:0000008]